piwil1 (ZFIN:ZDB-GENE-030813-2)
Organism: Danio rerio
Type: Gene Ontology causal activity model

Annotated activities:
- piwil1 acts causally upstream of or within germ cell development [mutant phenotype: PMID 17418787]
- piwil1 has piRNA binding [direct assay: PMID 21743441]
Other statements:
- piwil1 (located in P granule) [direct assay: PMID 17418787]
- piwil1 (located in cytoplasm) [direct assay: PMID 17418787]